LINC01638 (Homo sapiens): relations recorded in Comparative Toxicogenomics Database

LINC01638 is affected by mono(2-ethylhexyl) phthalate [PMID 36695872].